MNXR146727: Urea, water cotransport

Reaction: urea (MNXM117) [side 1] + H2O (WATER) [side 1] = urea (MNXM117) [side 2] + H2O (WATER) [side 2]
Mass and charge balanced. Transport between compartments.
Compounds:
- urea (MNXM117; chebi:16199), CH4N2O, charge 0, SMILES [H]N([H])C(=O)N([H])[H]
- H2O (WATER; mnx:WATER), H2O, charge 0, SMILES [H]O[H]

The same reaction in each source database:
- BiGG UREAt5 (Urea, water cotransport): H2O H2O [cytosol] + Urea CH4N2O [cytosol] = H2O H2O [extracellular] + Urea CH4N2O [extracellular]
- VMH UREAt5: Water [extracellular] + Urea [extracellular] => Water [cytosol] + Urea [cytosol]
